Pathway figure: Metabolic pathway in Thermoanaerobacterium aotearoense SCUT27
Paper: Engineered Thermoanaerobacterium aotearoense with nfnAB knockout for improved hydrogen production from lignocellulose hydrolysates. Yang Li, et al. Biotechnol Biofuels. 2019;12:214. PMC6737674, F1

Caption: Metabolic pathway in Thermoanaerobacterium aotearoense SCUT27. Key enzymes and genes in the pathway: lactate dehydrogenase (ldh, accession no. V518_0188); pyruvate formate lyase (pfl, accession no. V518_2608); pyruvate:ferredoxin oxidoreductase (pfor, accession no. V518_2353); [NiFe]-hydrogenase (ech, accession no. V518_1955-1960); [FeFe]-hydrogenase (hfs, accession no. V518_1526); bifurcating [FeFe]-hydrogenase, (hyd, accession no. V518_0972-0976); NADH-dependent reduced ferredoxin:NADP+ oxidoreductase, (nfnAB, accession no. V518_0931-0932); phosphate acetyltransferase (pta, accession no. V518_1312); acetate kinase, (ack, accession no. V518_1311); bifunctional acetaldehyde-CoA/alcohol dehydrogenase, (adhE, accession no. V518_0444); alcohol dehydrogenase, (adhA, accession no. V518_0933); alcohol dehydrogenase, (adhB, accession no. V518_1046). Although PFL has been found in T. aotearoense SCUT27, no formate was detected during the fermentation of T. aotearoense SCUT27 and SCUT27/∆nfnAB
